UDP-N-acetyl-D-galactosaminuronic acid (cpd09739) in ModelSEED biochemistry

formula C17H22N3O18P2, charge -3, mass 618.0; SMILES CC(=O)N[C@H]1[C@@H](OP(=O)([O-])OP(=O)([O-])OC[C@H]2O[C@@H](n3ccc(=O)[nH]c3=O)[C@H](O)[C@@H]2O)O[C@H](C(=O)[O-])[C@H](O)[C@@H]1O; InChIKey DZOGQXKQLXAPND-ALERELDYSA-K

Synonyms: UDP-GalNAcA; UDP-N-acetyl-alpha-D-galactosaminouronate; UDP-N-acetyl-alpha-D-galactosaminouronic acid

KEGG C13952; MetaCyc CPD-15639

Formed in:
- H2O + 2 NAD + UDP-N-acetyl-D-galactosamine <=> 2 NADH + 3 H+ + UDP-N-acetyl-D-galactosaminuronic acid (rxn04703, EC 1.1.1.-)
- UDP-N-acetyl-D-glucosaminouronate <=> UDP-N-acetyl-D-galactosaminuronic acid (rxn14342, EC 5.1.3.-)
- H2O + 2 NAD-P-OR-NOP + UDP-GalNAc <=> 3 H+ + UDP-N-acetyl-D-galactosaminuronic acid + 2 NADH-P-OR-NOP (rxn43235)